Organism: Homo sapiens
Source: HGNC, mainclass

Members (4):
1. GLB1, GLB1L, GLB1L2, GLB1L3

Category: Galactosidases beta